Organism: Sus scrofa
Source: PhosphoSitePlus regulatory sites

Modified sites with a known effect (1):
- S339 phosphorylation: SSKIRRLsACKQQ__ | process: signaling pathway regulation | note: simvastatin-induced signaling for the closure of K-ATP channel | PMID 23799098

Protein: STK11 (serine/threonine kinase 11)
Protein type: Autophagy; EC 2.7.11.1; KINASE; Kinase, protein; Protein kinase, CAMK; Protein kinase, Ser/Thr (non-receptor); Tumor suppressor
UniProt: F1S6Q9
